Model for regulation of antiviral innate immunity by BA metabolism
Virus-induced accumulation of intracellular bile acids activates the TGR5-β-arrestin-SRC axis to enable innate antiviral immunity. Ming-Ming Hu, et al. Cell Res. 2019 Mar;29(3):193-205. PMC6460433, F7

A model for regulation of antiviral innate immunity by BA metabolism. Viral infection triggers an immediate-early NF-κB activation, which induces expression of BA transporter and rate-limiting biosynthesis enzymes, leading to accumulation of intracellular BAs by both de novo biosynthesis and uptake. The accumulated intracellular BAs activates a TGR5-β-arrestin-SRC pathway, leading to SRC-mediated tyrosine phosphorylation of several key innate antiviral signaling components, including RIG-I, VSIA, MITA, TBK1 and IRF3. The tyrosine phosphorylation of these components enables their activation by viral nucleic acid-triggered signaling, leading to innate antiviral immune response

Possible Homo sapiens genes, matched automatically to the figure's text: SLCO2B1, CYP27A1, SRC, IRF3
